Lipopolysaccharide biosynthesis in Helicobacter pylori (strain P12)

Class: Bacterial outer membrane biogenesis

Member: 2-dehydro-3-deoxyphosphooctonate aldolase, gene kdsA (HPP12_0003), UniProt B6JPA2, EC 2.5.1.55
  D-arabinose 5-phosphate + phosphoenolpyruvate + H2O = 3-deoxy-alpha-D-manno-2-octulosonate-8-phosphate + phosphate [RHEA:14053]
  Location: Cytoplasm
  Evidence for the pathway: by sequence model
Member: 3-deoxy-manno-octulosonate cytidylyltransferase, gene kdsB (HPP12_0230), UniProt B6JKG1, EC 2.7.7.38
  3-deoxy-alpha-D-manno-oct-2-ulosonate + CTP = CMP-3-deoxy-beta-D-manno-octulosonate + diphosphate [RHEA:23448]
  Location: Cytoplasm
  Evidence for the pathway: by sequence model
